sulfide oxidation III (persulfide dioxygenase)

4 reactions in ModelSEED biochemistry, ordered through shared intermediates.

1. unnamed reaction (rxn43316): H2S => GSH + S-Sulfanylglutathione
2. S-sulfanylglutathione:oxygen oxidoreductase (rxn14050): H2O + O2 + S-Sulfanylglutathione => GSH + H+ + Sulfite. EC 1.13.11.18
3. S-sulfanylglutathione:oxygen oxidoreductase (rxn41399): O2 + S-Sulfanylglutathione => H+ + GSSO2-
4. unnamed reaction (rxn41401): H2O + GSSO2- => GSH + Sulfite

Classes: Sulfide Oxidation; Chemoautotrophic Energy Metabolism; Sulfur Compound Metabolism; Inorganic Nutrient Metabolism; Generation of Precursor Metabolite and Energy; Degradation/Utilization/Assimilation

Contained in: superpathway of sulfide oxidation (Starkeya novella); superpathway of sulfide oxidation (Acidithiobacillus ferrooxidans)

Contains: sulfur oxidation I (aerobic)